Pathway figure: Network of NO and low oxygen interactions in a stress-based context
Paper: Nitric oxide function during oxygen deprivation in physiological and stress processes. Isabel Manrique-Gil, et al. J Exp Bot. 2021 Feb 11;72(3):904-916. PMC7876777, F3

Caption: Network of NO and low oxygen interactions in a stress-based context. Abiotic and biotic stresses. Left: abiotic stress such as flooding causes NO and ethylene (ET) accumulation. ET signaling promotes enhanced levels of the NO-scavenger phytoglobin 1 (PGB1), limiting Group VII ethylene response factor (ERFVII) degradation through inactivation of the PRT6 N-degron pathway. ERFVII members induce expression of core hypoxia response genes. In roots, PGBs also protect meristems during PEG-induced water stress and hypoxia, since they scavenge NO to prevent programmed cell death (PCD), a process initiated by the overaccumulation of NO and mediated by ET and ROS. Right: after certain pathogen attacks, the respiration rate increases in the plant, leading to local hypoxia that promotes accumulation of ERFVII members. The oxidative burst (ROS and NO) as a response to the infection can trigger PCD and promotes, along with ERVII members, activation of defense genes. In addition, flooded soils predispose root plants to infections by soilborne pathogens (created with BioRender.com). EIN2 (ETHYLENE INSENSITIVE 2); PGB1 (phytoglobin 1); ERFVII (Group VII ethylene response factors); ROS (reactive oxygen species); PCD (programmed cell death).
